BioModels BIOMD0000000835, file MODEL1403250000_urn.xml: Rao2014 - Fatty acid beta-oxidation (reduced model) (part 1 of 3)

Publication: PMID 23966849

This represents the reduced version of the "time course model" of Van Eunen et al (2013): Biochemical competition makes fatty-acid beta-oxidation vulnerable to substrate overload. The SBML was created from that of the original model and produces identical results when a time-course of 25 mins is run in COPASI
Publication: A model reduction method for biochemical reaction networks. | Rao S, van der Schaft A, van Eunen K, Bakker BM, Jayawardhana B. | BMC Syst Biol 2014; 8: 52 , 1/ 2014 , Volume 8 , pages: 52 , PubMed ID: 24885656 | 1Systems Biology Center for Energy Metabolism and Ageing, University of Groningen, ERIBA, Antonius Deusinglaan 1 9713 AV Groningen, Netherlands 2Johann Bernoulli Institute for Mathematics and Computer Science, University of Groningen, P.O. Box 407, 9700 AK Groningen, Netherlands 3Department of Pediatrics, Center for Liver, Digestive and Metabolic Diseases, University Medical Center Groningen, University of Groningen, Hanzeplein 1, 9713 GZ, Groningen, Netherlands 4Institute of Technology and Management, Nijenborgh 4, University of Groningen, 9747 AG Groningen, Netherlands | BACKGROUND: In this paper we propose a model reduction method for biochemical reaction networks governed by a variety of reversible and irreversible enzyme kinetic rate laws, including reversible Michaelis-Menten and Hill kinetics. The method proceeds by a stepwise reduction in the number of complexes, defined as the left and right-hand sides of the reactions in the network. It is based on the Kron reduction of the weighted Laplacian matrix, which describes the graph structure of the complexes and reactions in the network. It does not rely on prior knowledge of the dynamic behaviour of the network and hence can be automated, as we demonstrate. The reduced network has fewer complexes, reactions, variables and parameters as compared to the original network, and yet the behaviour of a preselected set of significant metabolites in the reduced network resembles that of the original network. Moreover the reduced network largely retains the structure and kinetics of the original model. RESULTS: We apply our method to a yeast glycolysis model and a rat liver fatty acid beta-oxidation model. When the number of state variables in the yeast model is reduced from 12 to 7, the difference between metabolite concentrations in the reduced and the full model, averaged over time and species, is only 8%. Likewise, when the number of state variables in the rat-liver beta-oxidation model is reduced from 42 to 29, the difference between the reduced model and the full model is 7.5%. CONCLUSIONS: The method has improved our understanding of the dynamics of the two networks. We found that, contrary to the general disposition, the first few metabolites which were deleted from the network during our stepwise reduction approach, are not those with the shortest convergence times. It shows that our reduction approach performs differently from other approaches that are based on time-scale separation. The method can be used to facilitate fitting of the parameters or to embed a detailed model of interest in a more coarse-grained yet realistic environment.

Compartments: VCYT (size 0.01); VMAT (size 1.8e-06)

Species
- C16AcylCarCYT: in VCYT; initial 0.171
- C14AcylCarCYT: in VCYT; initial 0.023
- C12AcylCarCYT: in VCYT; initial 0.11
- C10AcylCarCYT: in VCYT; initial 0.019
- C8AcylCarCYT: in VCYT; initial 0.052
- C6AcylCarCYT: in VCYT; initial 0.017
- C4AcylCarCYT: in VCYT; initial 0.008
- C16AcylCoACYT: in VCYT; initial 26.8; fixed
- CarCYT: in VCYT; initial 400; fixed
- CoACYT: in VCYT; initial 140; fixed
- MalCoACYT: in VCYT; initial 0; fixed
- C16AcylCarMAT: in VMAT; initial 0
- C16AcylCoAMAT: in VMAT; initial 0
- C16EnoylCoAMAT: in VMAT; initial 0
- C16HydroxyacylCoAMAT: in VMAT; initial 0; fixed
- C16KetoacylCoAMAT: in VMAT; initial 0; fixed
- C14AcylCarMAT: in VMAT; initial 0
- C14AcylCoAMAT: in VMAT; initial 0
- C14EnoylCoAMAT: in VMAT; initial 0
- C14HydroxyacylCoAMAT: in VMAT; initial 0; fixed
- C14KetoacylCoAMAT: in VMAT; initial 0; fixed
- C12AcylCarMAT: in VMAT; initial 0
- C12AcylCoAMAT: in VMAT; initial 0
- C12EnoylCoAMAT: in VMAT; initial 0
- C12HydroxyacylCoAMAT: in VMAT; initial 0; fixed
- C12KetoacylCoAMAT: in VMAT; initial 0; fixed
- C10AcylCarMAT: in VMAT; initial 0
- C10AcylCoAMAT: in VMAT; initial 0
- C10EnoylCoAMAT: in VMAT; initial 0
- C10HydroxyacylCoAMAT: in VMAT; initial 0; fixed
- C10KetoacylCoAMAT: in VMAT; initial 0; fixed
- C8AcylCarMAT: in VMAT; initial 0
- C8AcylCoAMAT: in VMAT; initial 0
- C8EnoylCoAMAT: in VMAT; initial 0
- C8HydroxyacylCoAMAT: in VMAT; initial 0; fixed
- C8KetoacylCoAMAT: in VMAT; initial 0; fixed
- C6AcylCarMAT: in VMAT; initial 0
- C6AcylCoAMAT: in VMAT; initial 0
- C6EnoylCoAMAT: in VMAT; initial 0
- C6HydroxyacylCoAMAT: in VMAT; initial 0; fixed
- C6KetoacylCoAMAT: in VMAT; initial 0
- C4AcylCarMAT: in VMAT; initial 0
- C4AcylCoAMAT: in VMAT; initial 0
- C4EnoylCoAMAT: in VMAT; initial 0
- C4HydroxyacylCoAMAT: in VMAT; initial 0; fixed
- C4AcetoacylCoAMAT: in VMAT; initial 0
- AcetylCoAMAT: in VMAT; initial 30
- FADHMAT: in VMAT; initial 0.46; fixed
- NADHMAT: in VMAT; initial 16; fixed
- CoAMAT: in VMAT; initial 4970; fixed
- CarMAT: in VMAT; initial 950; fixed
- FADtMAT: in VMAT; initial 0.77; fixed
- NADtMAT: in VMAT; initial 250; fixed
- CoAMATt: in VMAT; initial 5000; fixed
- NAD: symbol species_1; in VMAT; initial 234; fixed

Reactions
1. vcpt1C16: (nothing) => C16AcylCarCYT
   modifiers: C16AcylCoACYT (raises the rate), CarCYT (raises the rate), CoACYT (lowers the rate), MalCoACYT (lowers the rate), C16AcylCarCYT
   rate = VCYT * function_4_vcpt1C16_1(C16AcylCarCYT, C16AcylCoACYT, CarCYT, CoACYT, Keqcpt1, Kicpt1MalCoACYT, Kmcpt1C16AcylCarCYT, Kmcpt1C16AcylCoACYT, Kmcpt1CarCYT, Kmcpt1CoACYT, MalCoACYT, VCYT, Vcpt1, ncpt1, sfcpt1C16)
   with Keqcpt1 = 0.45, Kicpt1MalCoACYT = 9.1, Kmcpt1C16AcylCarCYT = 136, Kmcpt1C16AcylCoACYT = 13.8, Kmcpt1CarCYT = 125, Kmcpt1CoACYT = 40.7, Vcpt1 = 0.012, ncpt1 = 2.4799, sfcpt1C16 = 1
2. vcactC16: C16AcylCarCYT <=> C16AcylCarMAT
   modifiers: CarMAT (raises the rate), CarCYT (lowers the rate), C16AcylCarCYT, C16AcylCarMAT
   rate = function_4_vcactC16_1(C16AcylCarCYT, C16AcylCarMAT, CarCYT, CarMAT, Keqcact, KicactC16AcylCarCYT, KicactCarCYT, KmcactC16AcylCarCYT, KmcactC16AcylCarMAT, KmcactCarCYT, KmcactCarMAT, Vfcact, Vrcact)
   with KicactC16AcylCarCYT = 56, KmcactC16AcylCarCYT = 15, KmcactC16AcylCarMAT = 15
3. vcactC14: C14AcylCarCYT <=> C14AcylCarMAT
   modifiers: CarMAT, CarCYT, C14AcylCarCYT, C14AcylCarMAT
   rate = function_4_vcactC14_1(C14AcylCarCYT, C14AcylCarMAT, CarCYT, CarMAT, Keqcact, KicactC14AcylCarCYT, KicactCarCYT, KmcactC14AcylCarCYT, KmcactC14AcylCarMAT, KmcactCarCYT, KmcactCarMAT, Vfcact, Vrcact)
   with KicactC14AcylCarCYT = 56, KmcactC14AcylCarCYT = 15, KmcactC14AcylCarMAT = 15
4. vcactC12: C12AcylCarCYT <=> C12AcylCarMAT
   modifiers: CarMAT (raises the rate), CarCYT (lowers the rate), C12AcylCarCYT, C12AcylCarMAT
   rate = function_4_vcactC12_1(C12AcylCarCYT, C12AcylCarMAT, CarCYT, CarMAT, Keqcact, KicactC12AcylCarCYT, KicactCarCYT, KmcactC12AcylCarCYT, KmcactC12AcylCarMAT, KmcactCarCYT, KmcactCarMAT, Vfcact, Vrcact)
   with KicactC12AcylCarCYT = 56, KmcactC12AcylCarCYT = 15, KmcactC12AcylCarMAT = 15
5. vcactC10: C10AcylCarCYT <=> C10AcylCarMAT
   modifiers: CarMAT (raises the rate), CarCYT (lowers the rate), C10AcylCarCYT, C10AcylCarMAT
   rate = function_4_vcactC10_1(C10AcylCarCYT, C10AcylCarMAT, CarCYT, CarMAT, Keqcact, KicactC10AcylCarCYT, KicactCarCYT, KmcactC10AcylCarCYT, KmcactC10AcylCarMAT, KmcactCarCYT, KmcactCarMAT, Vfcact, Vrcact)
   with KicactC10AcylCarCYT = 56, KmcactC10AcylCarCYT = 15, KmcactC10AcylCarMAT = 15
6. vcactC8: C8AcylCarCYT <=> C8AcylCarMAT
   modifiers: CarMAT (raises the rate), CarCYT (lowers the rate), C8AcylCarCYT, C8AcylCarMAT
   rate = function_4_vcactC8_1(C8AcylCarCYT, C8AcylCarMAT, CarCYT, CarMAT, Keqcact, KicactC8AcylCarCYT, KicactCarCYT, KmcactC8AcylCarCYT, KmcactC8AcylCarMAT, KmcactCarCYT, KmcactCarMAT, Vfcact, Vrcact)
   with KicactC8AcylCarCYT = 56, KmcactC8AcylCarCYT = 15, KmcactC8AcylCarMAT = 15
7. vcactC6: C6AcylCarCYT <=> C6AcylCarMAT
   modifiers: CarMAT (raises the rate), CarCYT (lowers the rate), C6AcylCarCYT, C6AcylCarMAT
   rate = function_4_vcactC6_1(C6AcylCarCYT, C6AcylCarMAT, CarCYT, CarMAT, Keqcact, KicactC6AcylCarCYT, KicactCarCYT, KmcactC6AcylCarCYT, KmcactC6AcylCarMAT, KmcactCarCYT, KmcactCarMAT, Vfcact, Vrcact)
   with KicactC6AcylCarCYT = 56, KmcactC6AcylCarCYT = 15, KmcactC6AcylCarMAT = 15
8. vcactC4: C4AcylCarCYT <=> C4AcylCarMAT
   modifiers: CarMAT, CarCYT, C4AcylCarCYT, C4AcylCarMAT
   rate = function_4_vcactC4_1(C4AcylCarCYT, C4AcylCarMAT, CarCYT, CarMAT, Keqcact, KicactC4AcylCarCYT, KicactCarCYT, KmcactC4AcylCarCYT, KmcactC4AcylCarMAT, KmcactCarCYT, KmcactCarMAT, Vfcact, Vrcact)
   with KicactC4AcylCarCYT = 56, KmcactC4AcylCarCYT = 15, KmcactC4AcylCarMAT = 15
9. vcpt2C16: C16AcylCarMAT <=> C16AcylCoAMAT
   modifiers: C14AcylCarMAT (lowers the rate), C12AcylCarMAT (lowers the rate), C10AcylCarMAT (lowers the rate), C8AcylCarMAT (lowers the rate), C6AcylCarMAT (lowers the rate), C4AcylCarMAT (lowers the rate), CoAMAT (raises the rate), C14AcylCoAMAT (lowers the rate), C12AcylCoAMAT (lowers the rate), C10AcylCoAMAT (lowers the rate), C8AcylCoAMAT (lowers the rate), C6AcylCoAMAT (lowers the rate), C4AcylCoAMAT (lowers the rate), CarMAT (lowers the rate), C16AcylCarMAT, C16AcylCoAMAT
   rate = VMAT * function_4_vcpt2C16_1(C10AcylCarMAT, C10AcylCoAMAT, C12AcylCarMAT, C12AcylCoAMAT, C14AcylCarMAT, C14AcylCoAMAT, C16AcylCarMAT, C16AcylCoAMAT, C4AcylCarMAT, C4AcylCoAMAT, C6AcylCarMAT, C6AcylCoAMAT, C8AcylCarMAT, C8AcylCoAMAT, CarMAT, CoAMAT, Keqcpt2, Kmcpt2C10AcylCarMAT, Kmcpt2C10AcylCoAMAT, Kmcpt2C12AcylCarMAT, Kmcpt2C12AcylCoAMAT, Kmcpt2C14AcylCarMAT, Kmcpt2C14AcylCoAMAT, Kmcpt2C16AcylCarMAT, Kmcpt2C16AcylCoAMAT, Kmcpt2C4AcylCarMAT, Kmcpt2C4AcylCoAMAT, Kmcpt2C6AcylCarMAT, Kmcpt2C6AcylCoAMAT, Kmcpt2C8AcylCarMAT, Kmcpt2C8AcylCoAMAT, Kmcpt2CarMAT, Kmcpt2CoAMAT, VMAT, Vcpt2, sfcpt2C16)
   with sfcpt2C16 = 0.85
10. vcpt2C14: C14AcylCarMAT <=> C14AcylCoAMAT
   modifiers: C16AcylCarMAT (lowers the rate), C12AcylCarMAT (lowers the rate), C10AcylCarMAT (lowers the rate), C8AcylCarMAT (lowers the rate), C6AcylCarMAT (lowers the rate), C4AcylCarMAT (lowers the rate), CoAMAT (raises the rate), C16AcylCoAMAT (lowers the rate), C12AcylCoAMAT (lowers the rate), C10AcylCoAMAT (lowers the rate), C8AcylCoAMAT (lowers the rate), C6AcylCoAMAT (lowers the rate), C4AcylCoAMAT (lowers the rate), CarMAT (lowers the rate), C14AcylCarMAT, C14AcylCoAMAT
   rate = VMAT * function_4_vcpt2C14_1(C10AcylCarMAT, C10AcylCoAMAT, C12AcylCarMAT, C12AcylCoAMAT, C14AcylCarMAT, C14AcylCoAMAT, C16AcylCarMAT, C16AcylCoAMAT, C4AcylCarMAT, C4AcylCoAMAT, C6AcylCarMAT, C6AcylCoAMAT, C8AcylCarMAT, C8AcylCoAMAT, CarMAT, CoAMAT, Keqcpt2, Kmcpt2C10AcylCarMAT, Kmcpt2C10AcylCoAMAT, Kmcpt2C12AcylCarMAT, Kmcpt2C12AcylCoAMAT, Kmcpt2C14AcylCarMAT, Kmcpt2C14AcylCoAMAT, Kmcpt2C16AcylCarMAT, Kmcpt2C16AcylCoAMAT, Kmcpt2C4AcylCoAMAT, Kmcpt2C6AcylCarMAT, Kmcpt2C6AcylCoAMAT, Kmcpt2C8AcylCarMAT, Kmcpt2C8AcylCoAMAT, Kmcpt2CarMAT, Kmcpt2CoAMAT, VMAT, Vcpt2, sfcpt2C14)
   with sfcpt2C14 = 1
11. vcpt2C12: C12AcylCarMAT <=> C12AcylCoAMAT
   modifiers: C16AcylCarMAT (lowers the rate), C14AcylCarMAT (lowers the rate), C10AcylCarMAT (lowers the rate), C8AcylCarMAT (lowers the rate), C6AcylCarMAT (lowers the rate), C4AcylCarMAT (lowers the rate), CoAMAT (raises the rate), C16AcylCoAMAT (lowers the rate), C14AcylCoAMAT (lowers the rate), C10AcylCoAMAT (lowers the rate), C8AcylCoAMAT (lowers the rate), C6AcylCoAMAT (lowers the rate), C4AcylCoAMAT (lowers the rate), CarMAT (lowers the rate), C12AcylCarMAT, C12AcylCoAMAT
   rate = VMAT * function_4_vcpt2C12_1(C10AcylCarMAT, C10AcylCoAMAT, C12AcylCarMAT, C12AcylCoAMAT, C14AcylCarMAT, C14AcylCoAMAT, C16AcylCarMAT, C16AcylCoAMAT, C4AcylCarMAT, C4AcylCoAMAT, C6AcylCarMAT, C6AcylCoAMAT, C8AcylCarMAT, C8AcylCoAMAT, CarMAT, CoAMAT, Keqcpt2, Kmcpt2C10AcylCarMAT, Kmcpt2C10AcylCoAMAT, Kmcpt2C12AcylCarMAT, Kmcpt2C12AcylCoAMAT, Kmcpt2C14AcylCarMAT, Kmcpt2C14AcylCoAMAT, Kmcpt2C16AcylCarMAT, Kmcpt2C16AcylCoAMAT, Kmcpt2C4AcylCarMAT, Kmcpt2C4AcylCoAMAT, Kmcpt2C6AcylCarMAT, Kmcpt2C6AcylCoAMAT, Kmcpt2C8AcylCarMAT, Kmcpt2C8AcylCoAMAT, Kmcpt2CarMAT, Kmcpt2CoAMAT, VMAT, Vcpt2, sfcpt2C12)
   with sfcpt2C12 = 0.95
12. vcpt2C10: C10AcylCarMAT <=> C10AcylCoAMAT
   modifiers: C16AcylCarMAT (lowers the rate), C14AcylCarMAT (lowers the rate), C12AcylCarMAT (lowers the rate), C8AcylCarMAT (lowers the rate), C6AcylCarMAT (lowers the rate), C4AcylCarMAT (lowers the rate), CoAMAT (raises the rate), C16AcylCoAMAT (lowers the rate), C14AcylCoAMAT (lowers the rate), C12AcylCoAMAT (lowers the rate), C8AcylCoAMAT (lowers the rate), C6AcylCoAMAT (lowers the rate), C4AcylCoAMAT (lowers the rate), CarMAT (lowers the rate), C10AcylCarMAT, C10AcylCoAMAT
   rate = VMAT * function_4_vcpt2C10_1(C10AcylCarMAT, C10AcylCoAMAT, C12AcylCarMAT, C12AcylCoAMAT, C14AcylCarMAT, C14AcylCoAMAT, C16AcylCarMAT, C16AcylCoAMAT, C4AcylCarMAT, C4AcylCoAMAT, C6AcylCarMAT, C6AcylCoAMAT, C8AcylCarMAT, C8AcylCoAMAT, CarMAT, CoAMAT, Keqcpt2, Kmcpt2C10AcylCarMAT, Kmcpt2C10AcylCoAMAT, Kmcpt2C12AcylCarMAT, Kmcpt2C12AcylCoAMAT, Kmcpt2C14AcylCarMAT, Kmcpt2C14AcylCoAMAT, Kmcpt2C16AcylCarMAT, Kmcpt2C16AcylCoAMAT, Kmcpt2C4AcylCarMAT, Kmcpt2C4AcylCoAMAT, Kmcpt2C6AcylCarMAT, Kmcpt2C6AcylCoAMAT, Kmcpt2C8AcylCarMAT, Kmcpt2C8AcylCoAMAT, Kmcpt2CarMAT, Kmcpt2CoAMAT, VMAT, Vcpt2, sfcpt2C10)
   with sfcpt2C10 = 0.95
13. vcpt2C8: C8AcylCarMAT <=> C8AcylCoAMAT
   modifiers: C16AcylCarMAT (lowers the rate), C14AcylCarMAT (lowers the rate), C12AcylCarMAT (lowers the rate), C10AcylCarMAT (lowers the rate), C6AcylCarMAT (lowers the rate), C4AcylCarMAT (lowers the rate), CoAMAT (raises the rate), C16AcylCoAMAT (lowers the rate), C14AcylCoAMAT (lowers the rate), C12AcylCoAMAT (lowers the rate), C10AcylCoAMAT (lowers the rate), C6AcylCoAMAT (lowers the rate), C4AcylCoAMAT (lowers the rate), CarMAT (lowers the rate), C8AcylCarMAT, C8AcylCoAMAT
   rate = VMAT * function_4_vcpt2C8_1(C10AcylCarMAT, C10AcylCoAMAT, C12AcylCarMAT, C12AcylCoAMAT, C14AcylCarMAT, C14AcylCoAMAT, C16AcylCarMAT, C16AcylCoAMAT, C4AcylCarMAT, C4AcylCoAMAT, C6AcylCarMAT, C6AcylCoAMAT, C8AcylCarMAT, C8AcylCoAMAT, CarMAT, CoAMAT, Keqcpt2, Kmcpt2C10AcylCarMAT, Kmcpt2C10AcylCoAMAT, Kmcpt2C12AcylCarMAT, Kmcpt2C12AcylCoAMAT, Kmcpt2C14AcylCarMAT, Kmcpt2C14AcylCoAMAT, Kmcpt2C16AcylCarMAT, Kmcpt2C16AcylCoAMAT, Kmcpt2C4AcylCarMAT, Kmcpt2C4AcylCoAMAT, Kmcpt2C6AcylCarMAT, Kmcpt2C6AcylCoAMAT, Kmcpt2C8AcylCarMAT, Kmcpt2C8AcylCoAMAT, Kmcpt2CarMAT, Kmcpt2CoAMAT, VMAT, Vcpt2, sfcpt2C8)
   with sfcpt2C8 = 0.35
14. vcpt2C6: C6AcylCarMAT <=> C6AcylCoAMAT
   modifiers: C16AcylCarMAT (lowers the rate), C14AcylCarMAT (lowers the rate), C12AcylCarMAT (lowers the rate), C10AcylCarMAT (lowers the rate), C8AcylCarMAT (lowers the rate), C4AcylCarMAT (lowers the rate), CoAMAT (raises the rate), C16AcylCoAMAT (lowers the rate), C14AcylCoAMAT (lowers the rate), C12AcylCoAMAT (lowers the rate), C10AcylCoAMAT (lowers the rate), C8AcylCoAMAT (lowers the rate), C4AcylCoAMAT (lowers the rate), CarMAT (lowers the rate), C6AcylCarMAT, C6AcylCoAMAT
   rate = VMAT * function_4_vcpt2C6_1(C10AcylCarMAT, C10AcylCoAMAT, C12AcylCarMAT, C12AcylCoAMAT, C14AcylCarMAT, C14AcylCoAMAT, C16AcylCarMAT, C16AcylCoAMAT, C4AcylCarMAT, C4AcylCoAMAT, C6AcylCarMAT, C6AcylCoAMAT, C8AcylCarMAT, C8AcylCoAMAT, CarMAT, CoAMAT, Keqcpt2, Kmcpt2C10AcylCarMAT, Kmcpt2C10AcylCoAMAT, Kmcpt2C12AcylCarMAT, Kmcpt2C12AcylCoAMAT, Kmcpt2C14AcylCarMAT, Kmcpt2C14AcylCoAMAT, Kmcpt2C16AcylCarMAT, Kmcpt2C16AcylCoAMAT, Kmcpt2C4AcylCarMAT, Kmcpt2C4AcylCoAMAT, Kmcpt2C6AcylCarMAT, Kmcpt2C6AcylCoAMAT, Kmcpt2C8AcylCarMAT, Kmcpt2C8AcylCoAMAT, Kmcpt2CarMAT, Kmcpt2CoAMAT, VMAT, Vcpt2, sfcpt2C6)
   with sfcpt2C6 = 0.15
15. vcpt2C4: C4AcylCarMAT <=> C4AcylCoAMAT
   modifiers: C16AcylCarMAT (lowers the rate), C14AcylCarMAT (lowers the rate), C12AcylCarMAT (lowers the rate), C10AcylCarMAT (lowers the rate), C8AcylCarMAT (lowers the rate), C6AcylCarMAT (lowers the rate), CoAMAT (raises the rate), C16AcylCoAMAT (lowers the rate), C14AcylCoAMAT (lowers the rate), C12AcylCoAMAT (lowers the rate), C10AcylCoAMAT (lowers the rate), C8AcylCoAMAT (lowers the rate), C6AcylCoAMAT (lowers the rate), CarMAT (lowers the rate), C4AcylCarMAT, C4AcylCoAMAT
   rate = VMAT * function_4_vcpt2C4_1(C10AcylCarMAT, C10AcylCoAMAT, C12AcylCarMAT, C12AcylCoAMAT, C14AcylCarMAT, C14AcylCoAMAT, C16AcylCarMAT, C16AcylCoAMAT, C4AcylCarMAT, C4AcylCoAMAT, C6AcylCarMAT, C6AcylCoAMAT, C8AcylCarMAT, C8AcylCoAMAT, CarMAT, CoAMAT, Keqcpt2, Kmcpt2C10AcylCarMAT, Kmcpt2C10AcylCoAMAT, Kmcpt2C12AcylCarMAT, Kmcpt2C12AcylCoAMAT, Kmcpt2C14AcylCarMAT, Kmcpt2C14AcylCoAMAT, Kmcpt2C16AcylCarMAT, Kmcpt2C16AcylCoAMAT, Kmcpt2C4AcylCarMAT, Kmcpt2C4AcylCoAMAT, Kmcpt2C6AcylCarMAT, Kmcpt2C6AcylCoAMAT, Kmcpt2C8AcylCarMAT, Kmcpt2C8AcylCoAMAT, Kmcpt2CarMAT, Kmcpt2CoAMAT, VMAT, Vcpt2, sfcpt2C4)
   with sfcpt2C4 = 0.01
16. vvlcadC16: C16AcylCoAMAT <=> C16EnoylCoAMAT + FADHMAT
   modifiers: C14AcylCoAMAT (lowers the rate), C12AcylCoAMAT (lowers the rate), FADtMAT (raises the rate), C14EnoylCoAMAT (lowers the rate), C12EnoylCoAMAT (lowers the rate), C16AcylCoAMAT, C16EnoylCoAMAT, FADHMAT
   rate = VMAT * function_4_vvlcadC16_1(C12AcylCoAMAT, C12EnoylCoAMAT, C14AcylCoAMAT, C14EnoylCoAMAT, C16AcylCoAMAT, C16EnoylCoAMAT, FADHMAT, FADtMAT, Keqvlcad, KmvlcadC12AcylCoAMAT, KmvlcadC12EnoylCoAMAT, KmvlcadC14AcylCoAMAT, KmvlcadC14EnoylCoAMAT, KmvlcadC16AcylCoAMAT, KmvlcadC16EnoylCoAMAT, KmvlcadFAD, KmvlcadFADH, VMAT, Vvlcad, sfvlcadC16)
   with sfvlcadC16 = 1
17. vvlcadC14: C14AcylCoAMAT <=> C14EnoylCoAMAT + FADHMAT
   modifiers: C16AcylCoAMAT (lowers the rate), C12AcylCoAMAT (lowers the rate), FADtMAT (raises the rate), C16EnoylCoAMAT (lowers the rate), C12EnoylCoAMAT (lowers the rate), C14AcylCoAMAT, C14EnoylCoAMAT, FADHMAT
   rate = VMAT * function_4_vvlcadC14_1(C12AcylCoAMAT, C12EnoylCoAMAT, C14AcylCoAMAT, C14EnoylCoAMAT, C16AcylCoAMAT, C16EnoylCoAMAT, FADHMAT, FADtMAT, Keqvlcad, KmvlcadC12AcylCoAMAT, KmvlcadC12EnoylCoAMAT, KmvlcadC14AcylCoAMAT, KmvlcadC14EnoylCoAMAT, KmvlcadC16AcylCoAMAT, KmvlcadC16EnoylCoAMAT, KmvlcadFAD, KmvlcadFADH, VMAT, Vvlcad, sfvlcadC14)
   with sfvlcadC14 = 0.42
18. vvlcadC12: C12AcylCoAMAT <=> C12EnoylCoAMAT + FADHMAT
   modifiers: C16AcylCoAMAT (lowers the rate), C14AcylCoAMAT (lowers the rate), FADtMAT (raises the rate), C16EnoylCoAMAT (lowers the rate), C14EnoylCoAMAT (lowers the rate), C12AcylCoAMAT, C12EnoylCoAMAT, FADHMAT
   rate = VMAT * function_4_vvlcadC12_1(C12AcylCoAMAT, C12EnoylCoAMAT, C14AcylCoAMAT, C14EnoylCoAMAT, C16AcylCoAMAT, C16EnoylCoAMAT, FADHMAT, FADtMAT, Keqvlcad, KmvlcadC12AcylCoAMAT, KmvlcadC12EnoylCoAMAT, KmvlcadC14AcylCoAMAT, KmvlcadC14EnoylCoAMAT, KmvlcadC16AcylCoAMAT, KmvlcadC16EnoylCoAMAT, KmvlcadFAD, KmvlcadFADH, VMAT, Vvlcad, sfvlcadC12)
   with sfvlcadC12 = 0.11
19. vlcadC16: C16AcylCoAMAT <=> C16EnoylCoAMAT + FADHMAT
   modifiers: C14AcylCoAMAT (lowers the rate), C12AcylCoAMAT (lowers the rate), C10AcylCoAMAT (lowers the rate), C8AcylCoAMAT (lowers the rate), FADtMAT (raises the rate), C14EnoylCoAMAT (lowers the rate), C12EnoylCoAMAT (lowers the rate), C10EnoylCoAMAT (lowers the rate), C8EnoylCoAMAT (lowers the rate), C16AcylCoAMAT, C16EnoylCoAMAT, FADHMAT
   rate = VMAT * function_4_vlcadC16_1(C10AcylCoAMAT, C10EnoylCoAMAT, C12AcylCoAMAT, C12EnoylCoAMAT, C14AcylCoAMAT, C14EnoylCoAMAT, C16AcylCoAMAT, C16EnoylCoAMAT, C8AcylCoAMAT, C8EnoylCoAMAT, FADHMAT, FADtMAT, Keqlcad, KmlcadC10AcylCoAMAT, KmlcadC10EnoylCoAMAT, KmlcadC12AcylCoAMAT, KmlcadC12EnoylCoAMAT, KmlcadC14AcylCoAMAT, KmlcadC14EnoylCoAMAT, KmlcadC16AcylCoAMAT, KmlcadC16EnoylCoAMAT, KmlcadC8AcylCoAMAT, KmlcadC8EnoylCoAMAT, KmlcadFAD, KmlcadFADH, VMAT, Vlcad, sflcadC16)
   with sflcadC16 = 0.9
20. vlcadC14: C14AcylCoAMAT <=> C14EnoylCoAMAT + FADHMAT
   modifiers: C16AcylCoAMAT (lowers the rate), C12AcylCoAMAT (lowers the rate), C10AcylCoAMAT (lowers the rate), C8AcylCoAMAT (lowers the rate), FADtMAT (raises the rate), C16EnoylCoAMAT (lowers the rate), C12EnoylCoAMAT (lowers the rate), C10EnoylCoAMAT (lowers the rate), C8EnoylCoAMAT (lowers the rate), C14AcylCoAMAT, C14EnoylCoAMAT, FADHMAT
   rate = VMAT * function_4_vlcadC14_1(C10AcylCoAMAT, C10EnoylCoAMAT, C12AcylCoAMAT, C12EnoylCoAMAT, C14AcylCoAMAT, C14EnoylCoAMAT, C16AcylCoAMAT, C16EnoylCoAMAT, C8AcylCoAMAT, C8EnoylCoAMAT, FADHMAT, FADtMAT, Keqlcad, KmlcadC10AcylCoAMAT, KmlcadC10EnoylCoAMAT, KmlcadC12AcylCoAMAT, KmlcadC12EnoylCoAMAT, KmlcadC14AcylCoAMAT, KmlcadC14EnoylCoAMAT, KmlcadC16AcylCoAMAT, KmlcadC16EnoylCoAMAT, KmlcadC8AcylCoAMAT, KmlcadC8EnoylCoAMAT, KmlcadFAD, KmlcadFADH, VMAT, Vlcad, sflcadC14)
   with sflcadC14 = 1
21. vlcadC12: C12AcylCoAMAT <=> C12EnoylCoAMAT + FADHMAT
   modifiers: C16AcylCoAMAT (lowers the rate), C14AcylCoAMAT (lowers the rate), C10AcylCoAMAT (lowers the rate), C8AcylCoAMAT (lowers the rate), FADtMAT (raises the rate), C14EnoylCoAMAT (lowers the rate), C16EnoylCoAMAT (lowers the rate), C10EnoylCoAMAT (lowers the rate), C8EnoylCoAMAT (lowers the rate), C12AcylCoAMAT, FADHMAT
   rate = VMAT * function_4_vlcadC12_1(C10AcylCoAMAT, C10EnoylCoAMAT, C12AcylCoAMAT, C14AcylCoAMAT, C14EnoylCoAMAT, C16AcylCoAMAT, C16EnoylCoAMAT, C8AcylCoAMAT, C8EnoylCoAMAT, FADHMAT, FADtMAT, Keqlcad, KmlcadC10AcylCoAMAT, KmlcadC10EnoylCoAMAT, KmlcadC12AcylCoAMAT, KmlcadC12EnoylCoAMAT, KmlcadC14AcylCoAMAT, KmlcadC14EnoylCoAMAT, KmlcadC16AcylCoAMAT, KmlcadC16EnoylCoAMAT, KmlcadC8AcylCoAMAT, KmlcadC8EnoylCoAMAT, KmlcadFAD, KmlcadFADH, VMAT, Vlcad, sflcadC12)
   with sflcadC12 = 0.9
22. vlcadC10: C10AcylCoAMAT <=> C10EnoylCoAMAT + FADHMAT
   modifiers: C16AcylCoAMAT (lowers the rate), C14AcylCoAMAT (lowers the rate), C12AcylCoAMAT (lowers the rate), C8AcylCoAMAT (lowers the rate), FADtMAT (raises the rate), C16EnoylCoAMAT (lowers the rate), C14EnoylCoAMAT (lowers the rate), C12EnoylCoAMAT (lowers the rate), C8EnoylCoAMAT (lowers the rate), C10AcylCoAMAT, C10EnoylCoAMAT, FADHMAT
   rate = VMAT * function_4_vlcadC10_1(C10AcylCoAMAT, C10EnoylCoAMAT, C12AcylCoAMAT, C12EnoylCoAMAT, C14AcylCoAMAT, C14EnoylCoAMAT, C16AcylCoAMAT, C16EnoylCoAMAT, C8AcylCoAMAT, C8EnoylCoAMAT, FADHMAT, FADtMAT, Keqlcad, KmlcadC10AcylCoAMAT, KmlcadC10EnoylCoAMAT, KmlcadC12AcylCoAMAT, KmlcadC12EnoylCoAMAT, KmlcadC14AcylCoAMAT, KmlcadC14EnoylCoAMAT, KmlcadC16AcylCoAMAT, KmlcadC16EnoylCoAMAT, KmlcadC8AcylCoAMAT, KmlcadC8EnoylCoAMAT, KmlcadFAD, KmlcadFADH, VMAT, Vlcad, sflcadC10)
   with sflcadC10 = 0.75
23. vmcadC12: C12AcylCoAMAT <=> C12EnoylCoAMAT + FADHMAT
   modifiers: C10AcylCoAMAT (lowers the rate), C8AcylCoAMAT (lowers the rate), C6AcylCoAMAT (lowers the rate), C4AcylCoAMAT (lowers the rate), FADtMAT (raises the rate), C10EnoylCoAMAT (lowers the rate), C8EnoylCoAMAT (lowers the rate), C6EnoylCoAMAT (lowers the rate), C4EnoylCoAMAT (lowers the rate), C12AcylCoAMAT, C12EnoylCoAMAT, FADHMAT
   rate = VMAT * function_4_vmcadC12_1(C10AcylCoAMAT, C10EnoylCoAMAT, C12AcylCoAMAT, C12EnoylCoAMAT, C4AcylCoAMAT, C4EnoylCoAMAT, C6AcylCoAMAT, C6EnoylCoAMAT, C8AcylCoAMAT, C8EnoylCoAMAT, FADHMAT, FADtMAT, Keqmcad, KmmcadC10AcylCoAMAT, KmmcadC10EnoylCoAMAT, KmmcadC12AcylCoAMAT, KmmcadC12EnoylCoAMAT, KmmcadC4AcylCoAMAT, KmmcadC4EnoylCoAMAT, KmmcadC6AcylCoAMAT, KmmcadC6EnoylCoAMAT, KmmcadC8AcylCoAMAT, KmmcadC8EnoylCoAMAT, KmmcadFAD, KmmcadFADH, VMAT, Vmcad, sfmcadC12)
   with sfmcadC12 = 0.38
24. vmcadC10: C10AcylCoAMAT <=> C10EnoylCoAMAT + FADHMAT
   modifiers: C12AcylCoAMAT (lowers the rate), C8AcylCoAMAT (lowers the rate), C6AcylCoAMAT (lowers the rate), C4AcylCoAMAT (lowers the rate), FADtMAT (raises the rate), C12EnoylCoAMAT (lowers the rate), C8EnoylCoAMAT (lowers the rate), C6EnoylCoAMAT (lowers the rate), C4EnoylCoAMAT (lowers the rate), C10AcylCoAMAT, C10EnoylCoAMAT, FADHMAT
   rate = VMAT * function_4_vmcadC10_1(C10AcylCoAMAT, C10EnoylCoAMAT, C12AcylCoAMAT, C12EnoylCoAMAT, C4AcylCoAMAT, C4EnoylCoAMAT, C6AcylCoAMAT, C6EnoylCoAMAT, C8AcylCoAMAT, C8EnoylCoAMAT, FADHMAT, FADtMAT, Keqmcad, KmmcadC10AcylCoAMAT, KmmcadC10EnoylCoAMAT, KmmcadC12AcylCoAMAT, KmmcadC12EnoylCoAMAT, KmmcadC4AcylCoAMAT, KmmcadC4EnoylCoAMAT, KmmcadC6AcylCoAMAT, KmmcadC6EnoylCoAMAT, KmmcadC8AcylCoAMAT, KmmcadC8EnoylCoAMAT, KmmcadFAD, KmmcadFADH, VMAT, Vmcad, sfmcadC10)
   with sfmcadC10 = 0.8
25. vmcadC8: C8AcylCoAMAT <=> C8EnoylCoAMAT + FADHMAT
   modifiers: C12AcylCoAMAT (lowers the rate), C10AcylCoAMAT (lowers the rate), C6AcylCoAMAT (lowers the rate), C4AcylCoAMAT (lowers the rate), FADtMAT (raises the rate), C12EnoylCoAMAT (lowers the rate), C10EnoylCoAMAT (lowers the rate), C6EnoylCoAMAT (lowers the rate), C4EnoylCoAMAT (lowers the rate), C8AcylCoAMAT, C8EnoylCoAMAT, FADHMAT
   rate = VMAT * function_4_vmcadC8_1(C10AcylCoAMAT, C10EnoylCoAMAT, C12AcylCoAMAT, C12EnoylCoAMAT, C4AcylCoAMAT, C4EnoylCoAMAT, C6AcylCoAMAT, C6EnoylCoAMAT, C8AcylCoAMAT, C8EnoylCoAMAT, FADHMAT, FADtMAT, Keqmcad, KmmcadC10AcylCoAMAT, KmmcadC10EnoylCoAMAT, KmmcadC12AcylCoAMAT, KmmcadC12EnoylCoAMAT, KmmcadC4AcylCoAMAT, KmmcadC4EnoylCoAMAT, KmmcadC6AcylCoAMAT, KmmcadC6EnoylCoAMAT, KmmcadC8AcylCoAMAT, KmmcadC8EnoylCoAMAT, KmmcadFAD, KmmcadFADH, VMAT, Vmcad, sfmcadC8)
   with sfmcadC8 = 0.87
26. vmcadC6: C6AcylCoAMAT <=> C6EnoylCoAMAT + FADHMAT
   modifiers: C12AcylCoAMAT (lowers the rate), C10AcylCoAMAT (lowers the rate), C8AcylCoAMAT (lowers the rate), C4AcylCoAMAT (lowers the rate), FADtMAT (raises the rate), C12EnoylCoAMAT (lowers the rate), C10EnoylCoAMAT (lowers the rate), C8EnoylCoAMAT (lowers the rate), C4EnoylCoAMAT (lowers the rate), C6AcylCoAMAT, C6EnoylCoAMAT, FADHMAT
   rate = VMAT * function_4_vmcadC6_1(C10AcylCoAMAT, C10EnoylCoAMAT, C12AcylCoAMAT, C12EnoylCoAMAT, C4AcylCoAMAT, C4EnoylCoAMAT, C6AcylCoAMAT, C6EnoylCoAMAT, C8AcylCoAMAT, C8EnoylCoAMAT, FADHMAT, FADtMAT, Keqmcad, KmmcadC10AcylCoAMAT, KmmcadC10EnoylCoAMAT, KmmcadC12AcylCoAMAT, KmmcadC12EnoylCoAMAT, KmmcadC4AcylCoAMAT, KmmcadC4EnoylCoAMAT, KmmcadC6AcylCoAMAT, KmmcadC6EnoylCoAMAT, KmmcadC8AcylCoAMAT, KmmcadC8EnoylCoAMAT, KmmcadFAD, KmmcadFADH, VMAT, Vmcad, sfmcadC6)
   with sfmcadC6 = 1
27. vscadC4: C4AcylCoAMAT <=> C4EnoylCoAMAT + FADHMAT
   modifiers: C6AcylCoAMAT (lowers the rate), FADtMAT (raises the rate), C6EnoylCoAMAT (lowers the rate), C4AcylCoAMAT, C4EnoylCoAMAT, FADHMAT
   rate = VMAT * function_4_vscadC4_1(C4AcylCoAMAT, C4EnoylCoAMAT, C6AcylCoAMAT, C6EnoylCoAMAT, FADHMAT, FADtMAT, Keqscad, KmscadC4AcylCoAMAT, KmscadC4EnoylCoAMAT, KmscadC6AcylCoAMAT, KmscadC6EnoylCoAMAT, KmscadFAD, KmscadFADH, VMAT, Vscad, sfscadC4)
   with sfscadC4 = 1
28. vmckatC6: C6KetoacylCoAMAT <=> C4AcylCoAMAT + AcetylCoAMAT
   modifiers: C16KetoacylCoAMAT (lowers the rate), C14KetoacylCoAMAT (lowers the rate), C12KetoacylCoAMAT (lowers the rate), C10KetoacylCoAMAT (lowers the rate), C8KetoacylCoAMAT (lowers the rate), C4AcetoacylCoAMAT (lowers the rate), CoAMAT (raises the rate), C16AcylCoAMAT (lowers the rate), C14AcylCoAMAT (lowers the rate), C12AcylCoAMAT (lowers the rate), C10AcylCoAMAT (lowers the rate), C8AcylCoAMAT (lowers the rate), C6AcylCoAMAT (lowers the rate), AcetylCoAMAT, C4AcylCoAMAT, C6KetoacylCoAMAT
   rate = VMAT * function_4_vmckatC6_1(AcetylCoAMAT, C10AcylCoAMAT, C10KetoacylCoAMAT, C12AcylCoAMAT, C12KetoacylCoAMAT, C14AcylCoAMAT, C14KetoacylCoAMAT, C16AcylCoAMAT, C16KetoacylCoAMAT, C4AcetoacylCoAMAT, C4AcylCoAMAT, C6AcylCoAMAT, C6KetoacylCoAMAT, C8AcylCoAMAT, C8KetoacylCoAMAT, CoAMAT, Keqmckat, KmmckatAcetylCoAMAT, KmmckatC10AcylCoAMAT, KmmckatC10KetoacylCoAMAT, KmmckatC12AcylCoAMAT, KmmckatC12KetoacylCoAMAT, KmmckatC14AcylCoAMAT, KmmckatC14KetoacylCoAMAT, KmmckatC16AcylCoAMAT, KmmckatC16KetoacylCoAMAT, KmmckatC4AcetoacylCoAMAT, KmmckatC4AcylCoAMAT, KmmckatC6AcylCoAMAT, KmmckatC6KetoacylCoAMAT, KmmckatC8AcylCoAMAT, KmmckatC8KetoacylCoAMAT, KmmckatCoAMAT, VMAT, Vmckat, sfmckatC6)
   with sfmckatC6 = 1